Oxidized putidaredoxin (cpd12287) in ModelSEED biochemistry

Synonyms: OXIDIZED-PUTIDAREDOXIN

KEGG C03302

Formed in:
- O2 + D-Camphor + Putidaredoxin <=> H2O + (+)-exo-5-Hydroxycamphor + Oxidized putidaredoxin (rxn06496, EC 1.14.15.1)
- O2 + D-Camphor + Putidaredoxin <=> H2O + Oxidized putidaredoxin + (+)-6-endo-Hydroxycamphor (rxn39983, EC 1.14.15.10)
- NAD + Putidaredoxin <=> NADH + H+ + Oxidized putidaredoxin (rxn39984, EC 1.18.1.5)